Organism: Mus musculus (Mouse)

Member: Very long chain fatty acid elongase 2, gene Elovl2, UniProt Q9JLJ4, EC 2.3.1.199
  a very-long-chain acyl-CoA + malonyl-CoA + H(+) => a very-long-chain 3-oxoacyl-CoA + CO2 + CoA [RHEA:32727] PMID:12371743, PMID:21106902
  (5Z,8Z,11Z,14Z)-eicosatetraenoyl-CoA + malonyl-CoA + H(+) => (7Z,10Z,13Z,16Z)-3-oxodocosatetraenoyl-CoA + CO2 + CoA [RHEA:36475] PMID:12371743
  (7Z,10Z,13Z,16Z)-docosatetraenoyl-CoA + malonyl-CoA + H(+) => (9Z,12Z,15Z,18Z)-3-oxotetracosatetraenoyl-CoA + CO2 + CoA [RHEA:36479] PMID:12371743, PMID:21106902
  (5Z,8Z,11Z,14Z,17Z)-eicosapentaenoyl-CoA + malonyl-CoA + H(+) => 3-oxo-(7Z,10Z,13Z,16Z,19Z)-docosapentaenoyl-CoA + CO2 + CoA [RHEA:36483] PMID:12371743
  (7Z,10Z,13Z,16Z,19Z)-docosapentaenoyl-CoA + malonyl-CoA + H(+) => (9Z,12Z,15Z,18Z,21Z)-3-oxotetracosapentaenoyl-CoA + CO2 + CoA [RHEA:36491] PMID:12371743, PMID:21106902
  Location: Endoplasmic reticulum membrane; Multi-pass membrane protein
  Function: Catalyzes the first and rate-limiting reaction of the four reactions that constitute the long-chain fatty acids elongation cycle. This endoplasmic reticulum-bound enzymatic process allows the addition of 2 carbons to the chain of long- and very long-chain fatty acids (VLCFAs) per cycle. Condensing enzyme that catalyzes the synthesis of polyunsaturated very long chain fatty acid (C20- and C22-PUFA), acting specifically toward polyunsaturated acyl-CoA with the higher activity toward C20:4(n-6) acyl-CoA. May participate in the production of polyunsaturated VLCFAs of different chain lengths that are involved in multiple biological processes as precursors of membrane lipids and lipid mediators. Essential for the formation of C24:5(n-6) up to C30:5(n-6) PUFAs in testis, these fatty acids being indispensable for normal spermatogenesis and fertility.
  Evidence for the pathway: experimental (PMID:12371743, PMID:21106902)
Member: Very long chain fatty acid elongase 3, gene Elovl3, UniProt O35949, EC 2.3.1.199
  a very-long-chain acyl-CoA + malonyl-CoA + H(+) => a very-long-chain 3-oxoacyl-CoA + CO2 + CoA [RHEA:32727]
  eicosanoyl-CoA + malonyl-CoA + H(+) => 3-oxodocosanoyl-CoA + CO2 + CoA [RHEA:35327]
  hexadecanoyl-CoA + malonyl-CoA + H(+) => 3-oxooctadecanoyl-CoA + CO2 + CoA [RHEA:35315]
  octadecanoyl-CoA + malonyl-CoA + H(+) => 3-oxoeicosanoyl-CoA + CO2 + CoA [RHEA:35319]
  (9Z)-octadecenoyl-CoA + malonyl-CoA + H(+) => 3-oxo-(11Z)-eicosenoyl-CoA + CO2 + CoA [RHEA:36511]
  (9Z,12Z)-octadecadienoyl-CoA + malonyl-CoA + H(+) => (11Z,14Z)-3-oxoicosa-11,14-dienoyl-CoA + CO2 + CoA [RHEA:36503]
  (9Z,12Z,15Z)-octadecatrienoyl-CoA + malonyl-CoA + H(+) => (11Z,14Z,17Z)-3-oxoeicosatrienoyl-CoA + CO2 + CoA [RHEA:36523]
  docosanoyl-CoA + malonyl-CoA + H(+) => 3-oxotetracosanoyl-CoA + CO2 + CoA [RHEA:36507]
  tetradecanoyl-CoA + malonyl-CoA + H(+) => 3-oxohexadecanoyl-CoA + CO2 + CoA [RHEA:39167]
  Location: Endoplasmic reticulum membrane; Multi-pass membrane protein
  Evidence for the pathway: by sequence model
Member: Very long chain fatty acid elongase 5, gene Elovl5, UniProt Q8BHI7, EC 2.3.1.199
  a very-long-chain acyl-CoA + malonyl-CoA + H(+) => a very-long-chain 3-oxoacyl-CoA + CO2 + CoA [RHEA:32727] PMID:24184513
  (6Z,9Z,12Z)-octadecatrienoyl-CoA + malonyl-CoA + H(+) => 3-oxo-(8Z,11Z,14Z)-eicosatrienoyl-CoA + CO2 + CoA [RHEA:35379]
  (9Z,12Z,15Z)-octadecatrienoyl-CoA + malonyl-CoA + H(+) => (11Z,14Z,17Z)-3-oxoeicosatrienoyl-CoA + CO2 + CoA [RHEA:36523]
  (9Z)-hexadecenoyl-CoA + malonyl-CoA + H(+) => 3-oxo-(11Z)-octadecenoyl-CoA + CO2 + CoA [RHEA:39675]
  (9Z)-octadecenoyl-CoA + malonyl-CoA + H(+) => 3-oxo-(11Z)-eicosenoyl-CoA + CO2 + CoA [RHEA:36511] PMID:24184513
  (11Z)-octadecenoyl-CoA + malonyl-CoA + H(+) => 3-oxo-(13Z)-eicosenoyl-CoA + CO2 + CoA [RHEA:39679]
  (9Z,12Z)-octadecadienoyl-CoA + malonyl-CoA + H(+) => (11Z,14Z)-3-oxoicosa-11,14-dienoyl-CoA + CO2 + CoA [RHEA:36503] PMID:24184513
  (6Z,9Z,12Z,15Z)-octadecatetraenoyl-CoA + malonyl-CoA + H(+) => 3-oxo-(8Z,11Z,14Z,17Z)-eicosatetraenoyl-CoA + CO2 + CoA [RHEA:35391]
  (5Z,8Z,11Z,14Z)-eicosatetraenoyl-CoA + malonyl-CoA + H(+) => (7Z,10Z,13Z,16Z)-3-oxodocosatetraenoyl-CoA + CO2 + CoA [RHEA:36475]
  (5Z,8Z,11Z,14Z,17Z)-eicosapentaenoyl-CoA + malonyl-CoA + H(+) = 3-oxo-(7Z,10Z,13Z,16Z,19Z)-docosapentaenoyl-CoA + CO2 + CoA [RHEA:36483]
  Location: Endoplasmic reticulum membrane; Multi-pass membrane protein. Cell projection, dendrite
  Evidence for the pathway: by sequence model
Member: Acyl-CoA (8-3)-desaturase, gene Fads1, UniProt Q920L1, EC 1.14.19.44
  (8Z,11Z,14Z)-eicosatrienoyl-CoA + 2 Fe(II)-[cytochrome b5] + O2 + 2 H(+) => (5Z,8Z,11Z,14Z)-eicosatetraenoyl-CoA + 2 Fe(III)-[cytochrome b5] + 2 H2O [RHEA:46424] PMID:22534642
  (8Z,11Z,14Z,17Z)-eicosatetraenoyl-CoA + 2 Fe(II)-[cytochrome b5] + O2 + 2 H(+) => (5Z,8Z,11Z,14Z,17Z)-eicosapentaenoyl-CoA + 2 Fe(III)-[cytochrome b5] + 2 H2O [RHEA:46420]
  (11E)-octadecenoyl-CoA + 2 Fe(II)-[cytochrome b5] + O2 + 2 H(+) => (5Z,11E)-octadecadienoyl-CoA + 2 Fe(III)-[cytochrome b5] + 2 H2O [RHEA:46060]
  Location: Endoplasmic reticulum membrane; Multi-pass membrane protein. Mitochondrion
  Function: Acts as a front-end fatty acyl-coenzyme A (CoA) desaturase that introduces a cis double bond at carbon 5 located between a preexisting double bond and the carboxyl end of the fatty acyl chain. Involved in biosynthesis of highly unsaturated fatty acids (HUFA) from the essential polyunsaturated fatty acids (PUFA) linoleic acid (LA) (18:2n-6) and alpha-linolenic acid (ALA) (18:3n-3) precursors. Specifically, desaturates dihomo-gamma-linoleoate (DGLA) (20:3n-6) and eicosatetraenoate (ETA) (20:4n-3) to generate arachidonate (AA) (20:4n-6) and eicosapentaenoate (EPA) (20:5n-3), respectively (Probable). As a rate limiting enzyme for DGLA (20:3n-6) and AA (20:4n-6)-derived eicosanoid biosynthesis, controls the metabolism of inflammatory lipids like prostaglandin E2, critical for efficient acute inflammatory response and maintenance of epithelium homeostasis. Contributes to membrane phospholipid biosynthesis by providing AA (20:4n-6) as a major acyl chain esterified into phospholipids. In particular, regulates phosphatidylinositol-4,5-bisphosphate levels, modulating inflammatory cytokine production in T-cells (PubMed:22534642). Also desaturates (11E)-octadecenoate (trans-vaccenoate)(18:1n-9), a metabolite in the biohydrogenation pathway of LA (18:2n-6) (By similarity).
Member: Acyl-CoA 6-desaturase, gene Fads2, UniProt Q9Z0R9, EC 1.14.19.3
  (9Z,12Z)-octadecadienoyl-CoA + 2 Fe(II)-[cytochrome b5] + O2 + 2 H(+) => (6Z,9Z,12Z)-octadecatrienoyl-CoA + 2 Fe(III)-[cytochrome b5] + 2 H2O [RHEA:47140] PMID:9867867
  (9Z,12Z,15Z)-octadecatrienoyl-CoA + 2 Fe(II)-[cytochrome b5] + O2 + 2 H(+) => (6Z,9Z,12Z,15Z)-octadecatetraenoyl-CoA + 2 Fe(III)-[cytochrome b5] + 2 H2O [RHEA:47144] PMID:9867867
  (9Z,12Z,15Z,18Z,21Z)-tetracosapentaenoyl-CoA + 2 Fe(II)-[cytochrome b5] + O2 + 2 H(+) => (6Z,9Z,12Z,15Z,18Z,21Z)-tetracosahexaenoyl-CoA + 2 Fe(III)-[cytochrome b5] + 2 H2O [RHEA:36999]
  (11E)-octadecenoyl-CoA + 2 Fe(II)-[cytochrome b5] + O2 + 2 H(+) => (6Z,11E)-octadecadienoyl-CoA + 2 Fe(III)-[cytochrome b5] + 2 H2O [RHEA:46064]
  (11Z,14Z)-eicosadienoyl-CoA + 2 Fe(II)-[cytochrome b5] + O2 + 2 H(+) => (8Z,11Z,14Z)-eicosatrienoyl-CoA + 2 Fe(III)-[cytochrome b5] + 2 H2O [RHEA:39567]
  (11Z,14Z,17Z)-eicosatrienoyl-CoA + 2 Fe(II)-[cytochrome b5] + O2 + 2 H(+) => (8Z,11Z,14Z,17Z)-eicosatetraenoyl-CoA + 2 Fe(III)-[cytochrome b5] + 2 H2O [RHEA:39571]
  Location: Endoplasmic reticulum membrane; Multi-pass membrane protein
  Evidence for the pathway: curator inference (PMID:9867867)
Member: Fatty acid desaturase 2-like protein FADS2B, gene Fads2b, UniProt Q0VAX3
  Location: Endoplasmic reticulum membrane; Multi-pass membrane protein
Member: Fatty acid desaturase 3, gene Fads3, UniProt Q9JJE7, EC 1.14.19.-
  an N-acylsphing-4-enine + 2 Fe(II)-[cytochrome b5] + O2 + 2 H(+) => an N-acyl-sphinga-4E,14Z-dienine + 2 Fe(III)-[cytochrome b5] + 2 H2O [RHEA:63928]
  N-(hexanoyl)sphing-4-enine + 2 Fe(II)-[cytochrome b5] + O2 + 2 H(+) => N-hexanoyl-sphinga-4E,14Z-dienine + 2 Fe(III)-[cytochrome b5] + 2 H2O [RHEA:63940]
  sphing-4-enine + 2 Fe(II)-[cytochrome b5] + O2 + 2 H(+) => sphinga-4E,14Z-dienine + 2 Fe(III)-[cytochrome b5] + 2 H2O [RHEA:76483]
  (11E)-octadecenoyl-CoA + 2 Fe(II)-[cytochrome b5] + O2 + 2 H(+) => (11E,13Z)-octadecadienoyl-CoA + 2 Fe(III)-[cytochrome b5] + 2 H2O [RHEA:46056]
  N-acyl-1-deoxysphinganine + 2 Fe(II)-[cytochrome b5] + O2 + 2 H(+) => N-acyl-1-deoxysphing-14Z-enine + 2 Fe(III)-[cytochrome b5] + 2 H2O [RHEA:76487]
  an N-acylsphinganine + 2 Fe(II)-[cytochrome b5] + O2 + 2 H(+) => an N-acylsphing-14Z-enine + 2 Fe(III)-[cytochrome b5] + 2 H2O [RHEA:76563]
  Location: Endoplasmic reticulum membrane; Multi-pass membrane protein
  Evidence for the pathway: by similarity

Pathway: polyunsaturated fatty acid biosynthesis (lipid metabolism) in Mus musculus (Mouse).
